Reaction: NADPH + O2 + Nerolidol + H+ <-> H2O + NADP+ + 3-Buten-2-one + (E)-4,8-Dimethylnona-1,3,7-triene (SABIO-RK)

Arabidopsis thaliana: dimethylnonatriene synthase (EC 1.14.14.59), CYP82G1 (Q9LSF8). Source: Herbivore-induced and floral homoterpene volatiles are biosynthesized by a single P450 enzyme (CYP82G1) in Arabidopsis (PMID 21088219).
  - H+ + NADPH + O2 + Nerolidol => H2O + 3-Buten-2-one + (E)-4,8-Dimethylnona-1,3,7-triene + NADP+; recombinant; 30 °C; Km(Nerolidol) 1.84e-06 ± 1.1e-07 M, concentration(Nerolidol) 2e-07 to 1.97e-05 M, Vmax 2.909e-08 ± 1.39e-09 katal g^-1, concentration(unknown compound) 1.1e-07 to 1.4e-07 M, kcat 0.2 ± 0.01 s^-1, concentration(NADPH) 0.001 M, kcat/Km(Nerolidol) 1.1e+05 ± 1e+04 M^-1 s^-1
Zea mays: dimethylnonatriene synthase (EC 1.14.14.59), CYP92C5 (A0A1D6HSP4). Source: Characterization of Biosynthetic Pathways for the Production of the Volatile Homoterpenes DMNT and TMTT in Zea mays (PMID 27662898).
  - Nerolidol + O2 + NADPH + H+ => 3-Buten-2-one + H2O + NADP+ + (E)-4,8-Dimethylnona-1,3,7-triene